A drug

[Properties]
  Source: Gentiana lutea
  Component: Gentiopicroside, Swertiamarin, Amarogentin, Gentisin, Isogentisin, Gentisic acid, Limonene, Linalool, Carvacrol, cis-Linalyl oxide, alpha-terpineol, alpha-terpineol, Bellidifolin

[Efficacy]
  Bitter stomachic

This drug is Gentian (JP18).
KEGG drug D06716
Also called: Powdered gentian (JP18); Gentian (TN)

[Classification]
  Therapeutic category of drugs in Japan > 5  Crude drugs and Chinese medicine formulations > 51  Crude drugs > 510  Crude drugs > 5100  Crude drugs
  Classification of Japanese OTC drugs > Agents for digestive organs > 11 Stomachics
  Risk category of Japanese OTC drugs > Third-class OTC drugs > Crude drugs > Gentian
  Crude drugs > Dicot plants: asterids > Gentianaceae (gentian family)
  Drugs listed in the Japanese Pharmacopoeia > Crude drugs

[Comment]
  Gentianaceae (gentian family) Gentiana lutea root and rhizome
  Major component: Gentiopicrin
  Therapeutic category: 5100
  Product: D06716<JP>

[Cross-references]
  PubChem: 47208367
